Reaction catalysed:
- Hydrolysis of the alpha-linked peptide bond in the sequence Gly-Gly-|-Ala-Thr-Tyr at the C-terminal end of the small ubiquitin-like modifier (SUMO) propeptide, Smt3, leading to the mature form of the protein. A second reaction involves the cleavage of an epsilon-linked peptide bond between the C-terminal glycine of the mature SUMO and the lysine epsilon-amino group of the target protein

Swiss-Prot proteins (2 in 2 organisms):
- Arabidopsis thaliana (Mouse-ear cress): ESD4 (Q94F30)
- Saccharomyces cerevisiae (strain ATCC 204508 / S288c) (Baker's yeast): ULP1 (Q02724)

This is EC 3.4.22.68, Ulp1 peptidase.
Other names: Smt3-protein conjugate proteinase; Ubl-specific protease 1; Ulp1; Ulp1 endopeptidase; Ulp1 protease
Class: Hydrolases (EC 3.-.-.-) > Acting on peptide bonds (peptidases) (EC 3.4.-.-) > Cysteine endopeptidases (EC 3.4.22.-)
Comments:
- The enzyme from Saccharomyces cerevisiae can also recognize small ubiquitin-like modifier 1 (SUMO-1) from human as a substrate in both SUMO-processing (alpha-linked peptide bonds) and SUMO-deconjugation (epsilon-linked peptide bonds) reactions.
- Ulp1 has several functions, including an essential role in chromosomal segregation and progression of the cell cycle through the G2/M phase of the cell cycle.
- Belongs to peptidase family C48.
